Organisms with evidence: Arabidopsis thaliana
Source: PlantCyc 17.0

Steps:
1. GDP-α-D-glucose => GDP-α-D-mannose (EC 5.1.3)
   no enzyme is linked to this step in the database
2. GDP-α-D-mannose => GDP-β-L-galactose (EC 5.1.3.18)
   enzyme: GDP-L-gulose-3"-epimerase [Arabidopsis thaliana], encoded by AT5G28840; evidence: PMID 11752432, 12954627, 16366586. Note: GDP-D-mannose-3",5"-epimerase has been purified from Arabidopsis cell culture. The GDP-D-mannose 3",5"-epimerase isolated from Arabidopsis thaliana is a homodimeric enzyme which catalyzes the reversible epimerization of GDP-D-mannose to GDP-L-galactose, a step preceding the committed step of ascorbate biosynthesis. The gene encoding this protein has been isolated and heterologously expressed in E. coli. The recombinant protein interacts with the bacterial Hsp70 chaperone, DnaK. This result corroborates the earlier observation that the native protein purified from Arabidopsis cell suspensions co-purifies with a 70 kDa chaperone (encoded by gene AT3G09440). It has been suggested that this protein interaction with the chaperone might be a requirement for full activity. In depth study of the reaction catalyzed by the enzyme showed that at least two distinct epimerization products were obtained: GDP-L-galactose and GDP-L-gulose. Using the purified recombinant enzyme the ratio of GDP-D-mannose:GDP-L-galactose:GDP-L-gulose was 1:0.4:0.2 at equilibrium. This ratio became 1:0.4:1.1 when the crude recombinant enzyme was used. The protein has recently been crystallized.
   enzyme: GDP-L-gulose-3''-epimerase [Oryza sativa], encoded by GME; evidence: PMID 16413588. Note: The rice gene GME encodes a polypeptide containing NAD-binding motifs of genes from the epimerase/dehydratase family: GxxGxxG and YxxxK. The gene was expressed in E. coli and demonstrated to encode for a protein with GDP-D-mannose 3",5"-epimerase activity. The purified protein catalyzes the conversion of GDP-D-mannose into two distinct products: GDP-L-gulose and GDP-L-galactose. The equilibrium ratios of GDP-D-mannose, GDP-L-galactose and GDP-L-gulose are approximately 75%, 25% and 5%, respectively. This enzyme is assumed to be involved in ascorbate biosynthesis although genetic evidence remains to be obtained to confirm the assertion. The maximum activity of the enzyme was observed at pH 7.5-8.0 in the absence of NAD+. The optimal pH shifted to 8.0-8.5 when NAD+ was present. Similarly, the optimal temperature shifted from 20ºC to 25ºC in the absence and presence of NAD+, respectively.
3. GDP-β-L-galactose + α-D-glucopyranose 1-phosphate => β-L-galactose 1-phosphate + GDP-α-D-glucose (EC 2.7.7.69)
   enzyme: GDP-L-galactose:hexose-1-phosphate guanylyltransferase [Arabidopsis thaliana], encoded by VTC2 (AT4G26850); evidence: PMID 17877701. Note: Two genes, VTC2 and VTC5, in the Arabidopsis genome encode the GDP-L-galactose phosphorylase enzyme for ascorbate biosynthesis. VTC5 is generally expressed at a 100- to 1000-fold lower level than VTC2. VTC5 knockout mutants retain 80% of the wild-type ascorbate level suggesting VTC2 is the major isozyme. Double mutants of VTC2 VTC5 show growth arrest upon germination indicating that both enzymes are necessary for ascorbate biosynthesis.

Genes (3): AT5G28840, GME, VTC2

Pathway name: extended VTC2 cycle

Identifier: PWY4FS-13
Pathway class: Sugar Derivative Degradation
Linked pathways: GDP-α-D-mannose -> L-ascorbate biosynthesis II (plants, L-gulose pathway); β-L-galactose 1-phosphate -> L-ascorbate biosynthesis I (plants, L-galactose pathway)
Expected taxonomic range: Viridiplantae
References: PMID 17485667, 17950389, 9620799, 12954627, 18824398, 17462988, 17877701

Summary:
Ascorbate (vitamin C) is an important antioxidant and an enzyme cofactor. Higher plants and higher animals (but not humans) can synthesize ascorbate. Plants provide the major dietary vitamin C source for humans. The plant ascorbate biosynthesis pathways have only been recently proposed. They differ from what was found in mammals. About the different routes of ascorbate biosynthesis in plants: The existence of alternative routes in plants and the contribution of each route to ascorbate biosynthesis in vivo have been under debate. Wheeler et al originally proposed a so called linear L-galactose pathway (see L-ascorbate biosynthesis I (L-galactose pathway)) that will require PMI (phosphomannose isomerase), PMM (phosphomannomutase) and VTC1 (GDP-D-mannose pyrophosphorylase) among the others [PMID 9620799]. The failure of detecting PMI activity in many plants in the past has prompted the search for alternative routes and the subsequent proposal of the L-gulose pathway (see L-ascorbate biosynthesis II (L-gulose pathway)) [PMID 12954627], VTC2 cycle (see VTC2 cycle) [PMID 17485667], and extended VTC2 cycle (depicted here) [PMID 17950389]. However, the recent detection of PMI activity in Arabidopsis, the lower ascorbate contents observed in a PMI silencing line of tobacco, and conversely the higher ascorbate contents obtained in a PMI over-expressing line, and the lower ascorbate levels in the Arabidopsis VTC1 mutants all argue in favor of the linear L-galactose pathway (reviewed in [PMID 18824398]). Another controversial is on VTC2/VTC5. Two activities of VTC2 have been reported, GDP-L-galactose phosphorylase and GDP-L-galactose: hexose-1-P guanylyltransferase. One study suggested the major activity of VTC2 being the guanylyltransferase activity [PMID 17485667], whereas another study suggested phosphorylase being the major activity of VTC2 [PMID 17462988]. The guanylyltransferase activity is critical for the VTC2 cycle and the extended VTC2 cycle. Nonetheless, both activities lead to the formation of L-galactose-1-P, an intermediate in the L-galactose pathway. Arabidopsis double mutants of VTC2/VTC5 are seedling lethal, which can be rescued by supplementation with L-galactose [PMID 17877701]. It demonstrates that the L-galactose pathway is a critical source of ascorbate, at least in Arabidopsis. The extended VTC2 cycle, includes an extra yet unidentified enzyme in comparison with the VTC2 cycle. The putative GDP-D-mannose 2"-epimerase catalyzes the reversible conversion of GDP-D-glucose to GDP-D-mannose. GDP-D-glucose, that can be formed by VTC2, strongly inhibits the GDP-D-mannose 3",5"-epimerase, another enzyme in the VTC2 cycle. Thus, the conversion of the "toxic" GDP-D-glucose by the extended VTC2 cycle puts the pathway in favor over the original VTC2 cycle (reviewed in [PMID 17950389]). In addition, the extended VTC2 cycle can make direct use of D-glucose-1-P which is derived from photosynthesis. The intermediate GDP-sugars in ascorbate biosynthesis are also substrates for cell wall polysaccharides and protein glycosylation.
